Organism: Escherichia coli O9:H4 (strain HS)

Sub-pathway: (S)-tetrahydrodipicolinate from L-aspartate
Step 3 of 4: 4-hydroxy-tetrahydrodipicolinate synthase, gene dapA (EcHS_A2610), UniProt A8A2X1, EC 4.3.3.7
  L-aspartate 4-semialdehyde + pyruvate = (2S,4S)-4-hydroxy-2,3,4,5-tetrahydrodipicolinate + H2O + H(+) [RHEA:34171]
  Location: Cytoplasm
  Evidence for the pathway: by sequence model
Step 4 of 4: 4-hydroxy-tetrahydrodipicolinate reductase, gene dapB (EcHS_A0033), UniProt A7ZVX9, EC 1.17.1.8
  (S)-2,3,4,5-tetrahydrodipicolinate + NAD(+) + H2O = (2S,4S)-4-hydroxy-2,3,4,5-tetrahydrodipicolinate + NADH + H(+) [RHEA:35323]
  (S)-2,3,4,5-tetrahydrodipicolinate + NADP(+) + H2O = (2S,4S)-4-hydroxy-2,3,4,5-tetrahydrodipicolinate + NADPH + H(+) [RHEA:35331]
  Location: Cytoplasm
  Evidence for the pathway: by sequence model

Sub-pathway: LL-2,6-diaminopimelate from (S)-tetrahydrodipicolinate (succinylase route)
Step 1 of 3: 2,3,4,5-tetrahydropyridine-2,6-dicarboxylate N-succinyltransferase, gene dapD (EcHS_A0168), UniProt A7ZWB2, EC 2.3.1.117
  (S)-2,3,4,5-tetrahydrodipicolinate + succinyl-CoA + H2O = (S)-2-succinylamino-6-oxoheptanedioate + CoA [RHEA:17325]
  Location: Cytoplasm
  Evidence for the pathway: by sequence model
Step 3 of 3: Succinyl-diaminopimelate desuccinylase, gene dapE (EcHS_A2602), UniProt A8A2W3, EC 3.5.1.18
  N-succinyl-(2S,6S)-2,6-diaminopimelate + H2O = (2S,6S)-2,6-diaminopimelate + succinate [RHEA:22608]
  Cofactors: Zn(2+), Co(2+)
  Function: Catalyzes the hydrolysis of N-succinyl-L,L-diaminopimelic acid (SDAP), forming succinate and LL-2,6-diaminopimelate (DAP), an intermediate involved in the bacterial biosynthesis of lysine and meso-diaminopimelic acid, an essential component of bacterial cell walls.
  Evidence for the pathway: by sequence model

Sub-pathway: DL-2,6-diaminopimelate from LL-2,6-diaminopimelate
Step 1 of 1: Diaminopimelate epimerase, gene dapF (EcHS_A4034), UniProt A8A6R7, EC 5.1.1.7
  (2S,6S)-2,6-diaminopimelate = meso-2,6-diaminopimelate [RHEA:15393]
  Location: Cytoplasm
  Evidence for the pathway: by sequence model

Pathway: L-lysine biosynthesis via DAP pathway (amino-acid biosynthesis) in Escherichia coli O9:H4 (strain HS).
